MNXR174467: bleomycin hydrolase

Reaction: a deamido-bleomycin = Bleomycins + H2O
Not balanced or not checked.
Compounds:
- a deamido-bleomycin (MNXM17164; metacycM:Deamido-bleomycins), C50H71N16O22S2*, charge 0, SMILES [*]NC(=O)C1=CSC(C2=CSC(CCNC(=O)[C@@H](NC(=O)[C@@H](C)[C@H](O)[C@@H](C)NC(=O)[C@@H](NC(=O)C3=C(C)C(N)=NC([C@H](CC(N)=O)NC[C@H]([NH3+])C(=O)[O-])=N3)[C@@H](O[C@@H]3O[C@@H](CO)[C@@H](O)[C@H](O)[C@@H]3O[C@H]3O[C@H](CO)[C@@H](O)[C@H](OC(N)=O)[C@@H]3O)C3=CNC=N3)[C@@H](C)O)=N2)=N1
- Bleomycins (MNXM736235; seedM:cpd22467), C50H73N17O21S2*, charge 1, SMILES [*]NC(=O)C1=CSC(C2=CSC(CCNC(=O)[C@@H](NC(=O)[C@@H](C)[C@H](O)[C@@H](C)NC(=O)[C@@H](NC(=O)C3=NC([C@H](CC(N)=O)NC[C@H]([NH3+])C(N)=O)=NC(N)=C3C)[C@@H](O[C@@H]3O[C@@H](CO)[C@@H](O)[C@H](O)[C@@H]3O[C@H]3O[C@H](CO)[C@@H](O)[C@H](OC(N)=O)[C@@H]3O)C3=CNC=N3)[C@@H](C)O)=N2)=N1
- H2O (WATER; mnx:WATER), H2O, charge 0, SMILES [H]O[H]
EC numbers: 3.4.22.40 (bleomycin hydrolase)

The same reaction in each source database:
- ModelSEED rxn18127 (bleomycin hydrolase; 3.4.22.40-RXN.c; aminopeptidase C (Lactococcus lactis) [4]): H2O + Bleomycins = Deamido-bleomycins
